Organism: Azorhizobium caulinodans (strain ATCC 43989 / DSM 5975 / JCM 20966 / LMG 6465 / NBRC 14845 / NCIMB 13405 / ORS 571)

Sub-pathway: CMP-3-deoxy-D-manno-octulosonate from 3-deoxy-D-manno-octulosonate and CTP
Step 1 of 1: 3-deoxy-manno-octulosonate cytidylyltransferase, gene kdsB (AZC_0137), UniProt A8IGU8, EC 2.7.7.38
  3-deoxy-alpha-D-manno-oct-2-ulosonate + CTP = CMP-3-deoxy-beta-D-manno-octulosonate + diphosphate [RHEA:23448]
  Location: Cytoplasm
  Function: Activates KDO (a required 8-carbon sugar) for incorporation into bacterial lipopolysaccharide in Gram-negative bacteria.
  Evidence for the pathway: by sequence model

Pathway: CMP-3-deoxy-D-manno-octulosonate biosynthesis (nucleotide-sugar biosynthesis) in Azorhizobium caulinodans (strain ATCC 43989 / DSM 5975 / JCM 20966 / LMG 6465 / NBRC 14845 / NCIMB 13405 / ORS 571).
